AMP biosynthesis via salvage pathway in Pyrococcus furiosus (strain ATCC 43587 / DSM 3638 / JCM 8422 / Vc1)

Class: Purine metabolism

Sub-pathway: AMP from ADP
Step 1 of 1: Adenylate kinase, gene adk (PF1045), UniProt Q8U207, EC 2.7.4.3
  AMP + ATP = 2 ADP [RHEA:12973]
  Location: Cytoplasm
  Function: Catalyzes the reversible transfer of the terminal phosphate group between ATP and AMP. Plays an important role in cellular energy homeostasis and in adenine nucleotide metabolism.
  Evidence for the pathway: by sequence model
